Relations of Homo sapiens TUBB3 in Comparative Toxicogenomics Database, through Pathway Commons
This database curates links between chemicals and genes. Its gene-to-gene pairs are inferred by rule, often only because both genes are linked to the same chemical, so the cited papers may not show a direct effect.

TUBB3 has its expression controlled by BDNF [PMID 33713149]; FGF2 [PMID 37664457]; GDNF [PMID 33713149]; IGF1 [PMID 27271280]; IL6; INS [PMID 28628672]; PPARA [PMID 19710929]; TGFB1 [PMID 30165855]; TGFB3 [PMID 33713149]; ZMYND8 [PMID 26655721].
TUBB3 has its state changed by ALDH1A1 [PMID 26655721, 27793605]; ALDH1A2 [PMID 10862743, 12547725, 16166285, 16368932, 16818722, 16982809 and 4 more]; ALDH1A3 [PMID 16207763, 16836633, 17473173, 17526768, 18831967, 21138835 and 1 more]; CYP26A1 [PMID 18059332, 26655721]; CYP26B1 [PMID 26655721, 29379198]; FLOT1 [PMID 22669515, 25895662]; FLOT2 [PMID 22669515, 25895662]; HCAR2 [PMID 16386710, 26655721]; HCAR3 [PMID 16386710, 26655721]; HMOX1 [PMID 21660147, 26655721]; PPARG [PMID 26655721]; PTGDS [PMID 16386710, 26655721]; PTGS1 [PMID 16386710, 26655721]; RDH10 [PMID 16982809, 26655721]; SDR16C5 [PMID 26655721, 27793605].
TUBB3 is affected by (-)-citrinin [PMID 36460223]; (-)-demecolcine [PMID 23649840]; 17beta-estradiol [PMID 19466750, 27271280, 30165855]; 2,2',4,4',5,5'-hexachlorobiphenyl [PMID 23146750]; 2,2',4,4'-Tetrabromodiphenyl ether [PMID 23146750]; 2,3,7,8-tetrachlorodibenzodioxine [PMID 17942748, 20106945, 33387578, 33956508, 34747641]; 2,4,6-tribromophenol [PMID 31675489]; 2,4-dibromophenyl 2,4,6-tribromophenyl ether [PMID 31675489]; 3',5'-cyclic AMP [PMID 33713149]; 3,3',5,5'-tetrabromobisphenol A [PMID 31675489]; 3-isobutyl-1-methyl-7H-xanthine [PMID 28628672]; 4,4'-sulfonyldiphenol [PMID 28628672]; 4-hydroxyphenyl retinamide [PMID 17110918]; 4-phenylbutyric acid [PMID 18497984]; 5-aza-2'-deoxycytidine [PMID 18497984]; 9-cis-retinoic acid [PMID 36805303]; Bisphenol B [PMID 34186270]; CGP 52608 [PMID 28238834]; Copper [PMID 24690739]; Glyphosate [PMID 31874349, 33348142, 35485992]; L-ascorbic acid [PMID 33713149]; Licochalcone B [PMID 33647349]; N(alpha)-methyl-L-tryptophan [PMID 31054353]; N-acetyl-L-cysteine [PMID 28153600]; N-nitrosodiethylamine [PMID 21527772].
TUBB3 is affected by Salinomycin [PMID 19682730]; Selenium [PMID 19244175]; Vincristine [PMID 23649840]; Vitamin E [PMID 19244175]; Zinc deficiency [PMID 18593933]; acrylamide [PMID 18599177, 32763439]; all-trans-retinoic acid [PMID 16009726, 16613989, 16646664, 17064353, 19135036, 19808863 and 10 more]; aristolochic acid A [PMID 33212167]; atrazine [PMID 34146662, 36841081]; azaspiracid [PMID 21853993]; beauvericin [PMID 32407736]; benzo[a]pyrene [PMID 20106945, 22316170, 26238291, 27901495]; benzo[a]pyrene diol epoxide I [PMID 20382639]; bis(2-ethylhexyl) phthalate [PMID 20920545, 31163220, 37536456]; bisphenol A [PMID 25381574, 25963729, 27271280, 28628672, 29479338, 30245210 and 4 more]; bisphenol F [PMID 34186270]; butanal [PMID 26079696]; cadmium atom [PMID 24376830, 35301059]; cadmium dichloride [PMID 21796402, 26472689]; carbamazepine [PMID 24752500, 25524013]; chloropicrin [PMID 26352163, 28476498]; colforsin daropate hydrochloride [PMID 34897981]; copper(II) sulfate [PMID 19549813]; cyclosporin A [PMID 20106945, 21632981, 22147139, 25562108, 27989131]; cypermethrin [PMID 32028016].
TUBB3 is affected by cytarabine [PMID 21198554]; decabromodiphenyl ether [PMID 31675489]; dexamethasone [PMID 28628672]; diallyl trisulfide [PMID 34995734]; diclofenac [PMID 24752500]; dimethyl sulfoxide [PMID 22105179]; dinophysistoxin 1 [PMID 21853993, 28939011]; disulfiram [PMID 24690739]; emodin [PMID 16045814]; enniatin [PMID 32407736]; ethylparaben [PMID 37690743]; fulvestrant [PMID 19466750]; glutathione [PMID 28153600]; indometacin [PMID 28628672]; iohexol [PMID 29705293]; iopamidol [PMID 29705293]; ivermectin [PMID 32959892]; manganese(II) chloride [PMID 35063473]; methylmercury chloride [PMID 21385734, 23203475]; phenethyl isothiocyanate; phenol red [PMID 31629898]; pirinixic acid [PMID 19710929]; rotenone [PMID 33512557]; silicon dioxide [PMID 25351596, 25895662, 29341224]; sodium arsenite [PMID 19615344, 22641621, 30528433].
TUBB3 is affected by sunitinib [PMID 31533062]; tamoxifen [PMID 19466750]; thapsigargin [PMID 22378314]; thifluzamide [PMID 33512557]; titanium dioxide [PMID 30910687]; triclosan [PMID 30510588]; tunicamycin [PMID 22378314]; urethane [PMID 28818685]; valproic acid [PMID 17292431, 18599177, 19136453, 23179753, 24896083, 25524013 and 5 more]; zoledronic acid [PMID 24714768].
TUBB3 is in a complex with RORA; ZMYND8.